Paqr3, progestin and adipoQ receptor family member III (Macaca mulatta)
============================================================

Lipid-related gene in the LIPID MAPS Proteome Database (LMP013253). Gene ID 305203. UniProt Q6AXP7.

Alternate names: progestin and adipoQ receptor family member 3;
Map Location: 14p22